Reaction: ATP + dCMP <-> ADP + dCDP (SABIO-RK)

Dictyostelium discoideum: UMP/CMP kinase (EC 2.7.4.14).
  ATP + dCMP => ADP + dCDP; recombinant; pH 7.4, 37 °C; kcat/Km(dCMP) 1.1e+04 ± 2000 M^-1 s^-1, Vmax 0.0009167 ± 0.0001667 mol s^-1 g^-1, concentration(ATP) 0.001 M, kcat 22 ± 5 s^-1, concentration(dCMP) 0 to 0.003 M, concentration(unknown compound) 1.7e-07 M, Km(dCMP) 0.002 ± 0.0005 M
Escherichia coli: UMP/CMP kinase (EC 2.7.4.14). Source: CMP kinase from Escherichia coli is structurally related to other nucleoside monophosphate kinases (PMID 8576266).
  ATP + dCMP => ADP + dCDP; recombinant; pH 7.4, 30 °C; concentration(dCMP) 2.5e-05 to 0.002 M, Vmax 0.004383 mol s^-1 g^-1, Km(dCMP) 9.4e-05 M, concentration(ATP) 0.001 M, Ki(dCMP) 0.0028 M
Escherichia coli: (d)CMP kinase (EC 2.7.4.25), cmk (P0A6I0). Source: Structural and functional consequences of single amino acid substitutions in the pyrimidine base binding pocket of Escherichia coli CMP kinase (PMID 17542990).
  dCMP + ATP => ADP + dCDP; Km(dCMP) 0.00077 M, kcat 0.04 s^-1, concentration(ATP) 0.001 M, kcat/Km(dCMP) 52 M^-1 s^-1
  ATP + dCMP => ADP + dCDP; kcat/Km(dCMP) 6.8 M^-1 s^-1, concentration(ATP) 0.001 M, Km(dCMP) 0.0073 M, kcat 0.05 s^-1
  dCMP + ATP => ADP + dCDP; Km(dCMP) 5.5e-05 M, concentration(ATP) 0.001 M, kcat/Km(dCMP) 1100 M^-1 s^-1, kcat 0.06 s^-1
  ATP + dCMP => ADP + dCDP; concentration(ATP) 0.001 M, kcat/Km(dCMP) 1880 M^-1 s^-1, Km(dCMP) 8e-05 M, kcat 0.15 s^-1
  dCMP + ATP => dCDP + ADP; Km(dCMP) 0.0018 M, concentration(ATP) 0.001 M, kcat 0.73 s^-1, kcat/Km(dCMP) 400 M^-1 s^-1
  ATP + dCMP => dCDP + ADP; concentration(ATP) 0.001 M, kcat/Km(dCMP) 2.3e+05 M^-1 s^-1, kcat 21.1 s^-1, Km(dCMP) 9e-05 M
  ATP + dCMP => dCDP + ADP; kcat 14.5 s^-1, concentration(ATP) 0.001 M, kcat/Km(dCMP) 4100 M^-1 s^-1, Km(dCMP) 0.0035 M
  ATP + dCMP => dCDP + ADP; rate law Michaelis-Menten; recombinant; pH 7.4, 30 °C; kcat 108 s^-1, Km(dCMP) 9.4e-05 M, kcat/Km(dCMP) 1.15e+06 M^-1 s^-1, concentration(ATP) 0.001 M
Homo sapiens: UMP/CMP kinase (EC 2.7.4.14).
  ATP + dCMP => dCDP + ADP; recombinant; pH 7.4, 37 °C; Km(dCMP) 0.0009 ± 0.0001 M, concentration(dCMP) 0 to 0.003 M, kcat 73 ± 8 s^-1, concentration(unknown compound) 1.7e-07 M, Vmax 0.003333 ± 0.0003333 mol s^-1 g^-1, concentration(ATP) 0.001 M, kcat/Km(dCMP) 8e+04 ± 5000 M^-1 s^-1
  ATP + dCMP => dCDP + ADP; recombinant; pH 7.4, 37 °C; concentration(ATP) 0.001 M, kcat/Km(dCMP) 3e+04 ± 3000 M^-1 s^-1, kcat 30 ± 4 s^-1, concentration(unknown compound) 1.7e-07 M, Km(dCMP) 0.0011 ± 0.0001 M, Vmax 0.0006 ± 6.667e-05 mol s^-1 g^-1, concentration(dCMP) 0 to 0.003 M
  dCMP + ATP => dCDP + ADP; pH 7.5, 37 °C; concentration(ATP) 0.002 M, Km(dCMP) 0.00034 ± 9e-06 M, Vmax/Km(dCMP) 5.25 l g^-1 s^-1, Vmax 0.001783 ± 3.333e-05 mol s^-1 g^-1
  dCMP + ATP => ADP + dCDP; rate law Michaelis-Menten; recombinant; pH 8, 37 °C; Vmax/Km(dCMP) 0.0225 l g^-1 s^-1, concentration(dCMP) 0.001 M, concentration(ATP) 0.002 M, Vmax 2.95e-05 ± 1.233e-05 mol s^-1 g^-1, Km(dCMP) 0.00131 ± 0.00065 M, concentration(unknown compound) 0.01 to 0.1 mg/ml
Homo sapiens: UMP/CMP kinase (EC 2.7.4.14), CMPK1 (P30085). Source: Phosphorylation of deoxycytidine analog monophosphates by UMP-CMP kinase: molecular characterization of the human enzyme (PMID 10462544).
  ATP + dCMP => ADP + dCDP; rate law Michaelis-Menten; recombinant; pH 7, 37 °C; concentration(ATP) 0.001 M, Vmax 5e-06 mol s^-1 g^-1, concentration(dCMP) 8e-06 to 0.01 M, Vmax/Km(dCMP) 0.003167 l g^-1 s^-1, Km(dCMP) 0.0016 M
  ATP + dCMP => dCDP + ADP; activated by 1,4-Dithiothreitol; rate law Michaelis-Menten; recombinant; pH 7, 37 °C; concentration(dCMP) 8e-06 to 0.01 M, Vmax/Km(dCMP) 0.065 l g^-1 s^-1, concentration(ATP) 0.001 M, concentration(1,4-Dithiothreitol) 0.01 M, Vmax 0.0001033 mol s^-1 g^-1, Km(dCMP) 0.0016 M
Homo sapiens: UMP/CMP kinase (EC 2.7.4.14), CMPK1 (P30085). Source: Characterization of human UMP/CMP kinase and its phosphorylation of D- and L-form deoxycytidine analogue monophosphates (PMID 11912132).
  dCMP + ATP => dCDP + ADP; rate law Michaelis-Menten; recombinant; pH 7.5, 37 °C; concentration(ATP) 0.008 M, concentration(dCMP) 0 to 0.005 M, Vmax 0.0005833 ± 5e-05 mol s^-1 g^-1, Km(dCMP) 0.000513 ± 8.4e-05 M
  ATP + dCMP => ADP + dCDP; rate law Michaelis-Menten; recombinant; pH 7.5, 37 °C; Km(dCMP) 0.000354 ± 8e-05 M, concentration(dCMP) 0 to 0.005 M, concentration(ATP) 0.008 M, Vmax 0.0005833 ± 5e-05 mol s^-1 g^-1
  dCMP + ATP => dCDP + ADP; rate law Michaelis-Menten; recombinant; pH 7.5, 37 °C; Vmax 0.0005833 ± 5e-05 mol s^-1 g^-1, concentration(ATP) 0 to 0.008 M, concentration(dCMP) 0.005 M, Km(ATP) 2.3e-05 ± 4e-06 M
  dCMP + ATP => dCDP + ADP; rate law Michaelis-Menten; recombinant; pH 7.5, 37 °C; concentration(ATP) 0.001 M, concentration(dCMP) 0 to 0.005 M, Vmax 0.00055 ± 6.667e-05 mol s^-1 g^-1, Km(dCMP) 0.0005 ± 3.4e-05 M
Homo sapiens: UMP/CMP kinase (EC 2.7.4.14), CMPK1 (P30085). Source: Phosphorylation of Cytidine, Deoxycytidine, and Their Analog Monophosphates by Human UMP/CMP Kinase Is Differentially Regulated by ATP and Magnesium (PMID 15550676).
  dCMP + ATP => dCDP + ADP; tissue oropharyngeal carcinoma (KB cell); cofactor Mg2+; rate law Michaelis-Menten; recombinant; pH 7.5, 37 °C; concentration(dCMP) 0 to 0.001 M, Vmax 0.006883 ± 0.0003167 mol s^-1 g^-1, concentration(ATP) 0.0001 M, Km(dCMP) 0.000404 ± 2.3e-05 M, concentration(Mg2+) 0.002 M
  dCMP + ATP => dCDP + ADP; tissue oropharyngeal carcinoma (KB cell); cofactor Mg2+; rate law Michaelis-Menten; recombinant; pH 7.5, 37 °C; Km(dCMP) 0.000526 ± 7e-05 M, concentration(dCMP) 0 to 0.001 M, Vmax 0.009 ± 0.001667 mol s^-1 g^-1, concentration(Mg2+) 0.002 M, concentration(ATP) 0.0005 M
  ATP + dCMP => ADP + dCDP; tissue oropharyngeal carcinoma (KB cell); cofactor Mg2+; rate law Michaelis-Menten; recombinant; pH 7.5, 37 °C; concentration(dCMP) 0 to 0.001 M, concentration(ATP) 0.002 M, Km(dCMP) 0.000906 ± 3.6e-05 M, Vmax 0.007 ± 0.0005 mol s^-1 g^-1, concentration(Mg2+) 0.002 M
  dCMP + ATP => dCDP + ADP; tissue oropharyngeal carcinoma (KB cell); cofactor Mg2+; rate law Michaelis-Menten; recombinant; pH 7.5, 37 °C; concentration(Mg2+) 0.008 M, concentration(dCMP) 0 to 0.001 M, concentration(ATP) 0.008 M, Km(dCMP) 0.001388 ± 4e-06 M, Vmax 0.0048 ± 5e-05 mol s^-1 g^-1
  ATP + dCMP => ADP + dCDP; tissue oropharyngeal carcinoma (KB cell); inhibited by CMP; cofactor Mg2+; rate law Noncompetitive inhibition; recombinant; pH 7.5, 37 °C; concentration(CMP) 0 to 3e-05 M, concentration(Mg2+) 0.002 M, concentration(dCMP) 0 to 0.001 M, concentration(ATP) 0.0001 M, Ki(CMP) 2.1e-05 ± 2e-06 M
  ATP + dCMP => dCDP + ADP; tissue oropharyngeal carcinoma (KB cell); inhibited by CMP; cofactor Mg2+; rate law Noncompetitive inhibition; recombinant; pH 7.5, 37 °C; concentration(CMP) 0 to 3e-05 M, concentration(ATP) 0.002 M, Ki(CMP) 9.1e-05 ± 1.9e-05 M, concentration(dCMP) 0 to 0.001 M, concentration(Mg2+) 0.002 M
Mycobacterium tuberculosis: (d)CMP kinase (EC 2.7.4.25), cmk (P9WPA9). Source: The Rv1712 Locus from Mycobacterium tuberculosis H37Rv codes for a functional CMP kinase that preferentially phosphorylates dCMP (PMID 19181797).
  ATP + dCMP => ADP + dCDP; rate law Sequential; recombinant; pH 7.4; kcat 30 ± 1 s^-1, concentration(dCMP) 4.68e-05 to 0.0015 M, Km(dCMP) 0.000165 ± 7e-06 M, concentration(ATP) 6.25e-05 to 0.001 M, Vmax 0.00125 ± 3.333e-05 katal g^-1, kcat/Km(dCMP) 2e+05 M^-1 s^-1